RHEA:34487: N-acetylglucosaminyl-diphospho-decaprenol L-rhamnosyltransferase

Enzyme classification: EC 2.4.1.289, N-acetylglucosaminyl-diphospho-decaprenol L-rhamnosyltransferase
Equation: N-acetyl-alpha-D-glucosaminyl-1-diphospho-trans,octa-cis-decaprenol + dTDP-beta-L-rhamnose = alpha-L-rhamnosyl-(1->3)-N-acetyl-alpha-D-glucosaminyl-diphospho-trans,octa-cis-decaprenol + dTDP + H(+)
Participants:
- N-acetyl-alpha-D-glucosaminyl-1-diphospho-trans,octa-cis-decaprenol [N-acetyl-α-D-glucosaminyl-1-diphospho-trans,polycis-decaprenol(2−)]: CHEBI:65080; formula C58H95NO12P2, charge -2; SMILES CC(=O)N[C@H]1[C@@H](OP(=O)([O-])OP(=O)([O-])OC/C=C(/C)CC/C=C(/C)CC/C=C(/C)CC/C=C(/C)CC/C=C(/C)CC/C=C(/C)CC/C=C(/C)CC/C=C(/C)CC/C=C(\C)CCC=C(C)C)O[C@H](CO)[C@@H](O)[C@@H]1O
- dTDP-beta-L-rhamnose [dTDP-6-deoxy-β-L-mannose(2−)]: CHEBI:57510; formula C16H24N2O15P2, charge -2; SMILES Cc1cn([C@H]2C[C@H](O)[C@@H](COP(=O)([O-])OP(=O)([O-])O[C@H]3O[C@@H](C)[C@H](O)[C@@H](O)[C@H]3O)O2)c(=O)[nH]c1=O
- alpha-L-rhamnosyl-(1->3)-N-acetyl-alpha-D-glucosaminyl-diphospho-trans,octa-cis-decaprenol [α-L-Rhap-(1→3)-α-D-GlcpNAc-1-diphospho-trans,octacis-decaprenol(2−)]: CHEBI:67209; formula C64H105NO16P2, charge -2; SMILES CC(=O)N[C@H]1[C@@H](OP(=O)([O-])OP(=O)([O-])OC/C=C(/C)CC/C=C(/C)CC/C=C(/C)CC/C=C(/C)CC/C=C(/C)CC/C=C(/C)CC/C=C(/C)CC/C=C(/C)CC/C=C(\C)CCC=C(C)C)O[C@H](CO)[C@@H](O)[C@@H]1O[C@@H]1O[C@@H](C)[C@H](O)[C@@H](O)[C@H]1O
- dTDP [dTDP(3−)]: CHEBI:58369; formula C10H13N2O11P2, charge -3; SMILES Cc1cn([C@H]2C[C@H](O)[C@@H](COP(=O)([O-])OP(=O)([O-])[O-])O2)c(=O)[nH]c1=O
- H(+) [hydron]: CHEBI:15378; formula H, charge 1; SMILES [H+]
Reaction SMILES (left to right): CC(=O)N[C@H]1[C@@H](OP(=O)([O-])OP(=O)([O-])OC/C=C(/C)CC/C=C(/C)CC/C=C(/C)CC/C=C(/C)CC/C=C(/C)CC/C=C(/C)CC/C=C(/C)CC/C=C(/C)CC/C=C(\C)CCC=C(C)C)O[C@H](CO)[C@@H](O)[C@@H]1O.CC1=CN([C@H]2C[C@H](O)[C@@H](COP(=O)([O-])OP(=O)([O-])O[C@H]3O[C@@H](C)[C@H](O)[C@@H](O)[C@H]3O)O2)C(=O)NC1=O>>CC(=O)N[C@H]1[C@@H](OP(=O)([O-])OP(=O)([O-])OC/C=C(/C)CC/C=C(/C)CC/C=C(/C)CC/C=C(/C)CC/C=C(/C)CC/C=C(/C)CC/C=C(/C)CC/C=C(/C)CC/C=C(\C)CCC=C(C)C)O[C@H](CO)[C@@H](O)[C@@H]1O[C@@H]1O[C@@H](C)[C@H](O)[C@@H](O)[C@H]1O.CC1=CN([C@H]2C[C@H](O)[C@@H](COP(=O)([O-])OP(=O)([O-])[O-])O2)C(=O)NC1=O.[H+]
Status: approved, chemically balanced.
Gene Ontology function: GO:0102096 decaprenyl-N-acetyl-alpha-D-glucosaminyl-pyrophosphate:dTDP-alpha-L-rhamnose rhamnosyltransferase activity
Cross-references: MetaCyc RXN-11070; KEGG R10175

Enzymes curated in Swiss-Prot (2 proteins, 2 organisms):
- Mycobacterium tuberculosis (strain ATCC 25618 / H37Rv): wbbL, N-acetylglucosaminyl-diphospho-decaprenol L-rhamnosyltransferase (P9WMY3; experimental; PMID:19047740)
- Mycobacterium tuberculosis (strain CDC 1551 / Oshkosh): wbbL, N-acetylglucosaminyl-diphospho-decaprenol L-rhamnosyltransferase (P9WMY2)

Literature: PMID:15294902, PMID:19047740
